2-deoxy-6-phospho-D-glucono-1,5-lactone (cpd38663) in ModelSEED biochemistry

formula C6H9O8P, charge -2; SMILES O=C1C[C@@H](O)[C@H](O)[C@@H](COP(=O)([O-])[O-])O1; InChIKey QNVCCLZIWINYSH-KODRXGBYSA-L

ChEBI 145420

Formed in:
- NAD + 2-Deoxy-D-glucose 6-phosphate <=> NADH + H+ + 2-deoxy-6-phospho-D-glucono-1,5-lactone (rxn55187)
- NADP + 2-Deoxy-D-glucose 6-phosphate <=> NADPH + H+ + 2-deoxy-6-phospho-D-glucono-1,5-lactone (rxn55188)